Zfp64: innate immunity interactions
Curated in InnateDB. Organism: Mus musculus.

- Zfp64 interacts with Ifnb1 (physical association; Ifnb1 dna). chromatin immunoprecipitation assay, macrophage, peritoneal macrophage, PMID 23857586
- Zfp64 interacts with Ifnb1 (transcriptional regulation; Ifnb1 dna). chromatin immunoprecipitation assay, peritoneal macrophage, PMID 23857586
- Zfp64 interacts with Il6 (physical association; Il6 dna). chromatin immunoprecipitation assay, macrophage, peritoneal macrophage, PMID 23857586
- Zfp64 interacts with Il6 (transcriptional regulation; Il6 dna). chromatin immunoprecipitation assay, peritoneal macrophage, PMID 23857586
- Zfp64 interacts with Rela (physical association). coimmunoprecipitation, peritoneal macrophage, PMID 23857586
- Zfp64 interacts with Tnf (physical association; Tnf dna). chromatin immunoprecipitation assay, macrophage, peritoneal macrophage, PMID 23857586
- Zfp64 interacts with Tnf (transcriptional regulation; Tnf dna). chromatin immunoprecipitation assay, peritoneal macrophage, PMID 23857586